Oxadiazoles
Mus musculus, Comparative Toxicogenomics Database, MeSH D010069

Oxadiazoles analog affects the localization of protein:
- Ahr (PMID 23212921)

Oxadiazoles analog results in increased expression of protein:
- Cyp1a1 (PMID 23212921)

Interactions in context:
- [Oxadiazoles analog co-treated with FGF2 protein] results in increased expression of ADH7 mRNA (PMID 23212921)
- AHR mutant form inhibits the reaction [[Oxadiazoles analog co-treated with FGF2 protein] results in increased expression of DSG1A mRNA] (PMID 23212921)
- AHR protein affects the reaction [Oxadiazoles analog results in increased expression of CYP1A1 protein] (PMID 23212921)
- [Oxadiazoles analog co-treated with FGF2 protein] results in increased expression of AHRR mRNA (PMID 23212921)
- [Oxadiazoles analog co-treated with FGF2 protein] results in increased expression of ALDH3A1 mRNA (PMID 23212921)
- [Oxadiazoles analog co-treated with FGF2 protein] results in decreased expression of ALKAL2 mRNA (PMID 23212921)
- [Oxadiazoles analog co-treated with FGF2 protein] results in increased expression of AQP3 mRNA (PMID 23212921)
- ARNT mutant form inhibits the reaction [[Oxadiazoles analog co-treated with FGF2 protein] results in increased expression of DSG1A mRNA] (PMID 23212921)
- ARNT protein affects the reaction [Oxadiazoles analog results in increased expression of CYP1A1 protein] (PMID 23212921)
- [Oxadiazoles analog co-treated with FGF2 protein] results in increased expression of C1QTNF3 mRNA (PMID 23212921)
- [Oxadiazoles analog co-treated with FGF2 protein] results in increased expression of CES1F mRNA (PMID 23212921)
- [Oxadiazoles analog co-treated with FGF2 protein] results in decreased expression of CSN1S1 mRNA (PMID 23212921)
- [Oxadiazoles analog co-treated with FGF2 protein] results in decreased expression of CSN3 mRNA (PMID 23212921)
- [Oxadiazoles analog co-treated with FGF2 protein] results in increased expression of CWH43 mRNA (PMID 23212921)
- [Oxadiazoles analog co-treated with FGF2 protein] results in increased expression of CYP1A1 mRNA (PMID 23212921)
- [Oxadiazoles analog co-treated with FGF2 protein] results in increased expression of CYP1B1 mRNA (PMID 23212921)
- [Oxadiazoles analog co-treated with FGF2 protein] results in decreased expression of DCPP1 mRNA (PMID 23212921)
- [Oxadiazoles analog co-treated with FGF2 protein] results in increased expression of DEFB1 mRNA (PMID 23212921)
- [Oxadiazoles analog co-treated with FGF2 protein] results in increased expression of DSC1 mRNA (PMID 23212921)
- [Oxadiazoles analog co-treated with FGF2 protein] results in increased expression of DSG1A mRNA (PMID 23212921)
- [Oxadiazoles analog co-treated with FGF2 protein] results in increased expression of DSG3 mRNA (PMID 23212921)
- [Oxadiazoles analog co-treated with FGF2 protein] results in increased expression of DSG3 protein (PMID 23212921)
- [Oxadiazoles analog co-treated with FGF2 protein] results in increased expression of ENDOU mRNA (PMID 23212921)
- [Oxadiazoles analog co-treated with FGF2 protein] results in decreased expression of GDAP1 mRNA (PMID 23212921)
- [Oxadiazoles analog co-treated with FGF2 protein] results in decreased expression of GPR34 mRNA (PMID 23212921)
- [Oxadiazoles analog co-treated with FGF2 protein] results in decreased expression of KRTAP17-1 mRNA (PMID 23212921)
- [Oxadiazoles analog co-treated with FGF2 protein] results in decreased expression of LAO1 mRNA (PMID 23212921)
- [Oxadiazoles analog co-treated with FGF2 protein] results in decreased expression of LUZP2 mRNA (PMID 23212921)
- [Oxadiazoles analog co-treated with FGF2 protein] results in decreased expression of MLIP mRNA (PMID 23212921)
- [Oxadiazoles analog co-treated with FGF2 protein] results in decreased expression of NTRK2 mRNA (PMID 23212921)
- [Oxadiazoles analog co-treated with FGF2 protein] results in decreased expression of SLC35D3 mRNA (PMID 23212921)
- [Oxadiazoles analog co-treated with FGF2 protein] results in decreased expression of SLITRK1 mRNA (PMID 23212921)
- [Oxadiazoles analog co-treated with FGF2 protein] results in increased expression of GJB6 mRNA (PMID 23212921)
- [Oxadiazoles analog co-treated with FGF2 protein] results in increased expression of GSTA1 mRNA (PMID 23212921)
- [Oxadiazoles analog co-treated with FGF2 protein] results in increased expression of GSTA3 mRNA (PMID 23212921)
- [Oxadiazoles analog co-treated with FGF2 protein] results in increased expression of IL36G mRNA (PMID 23212921)
- [Oxadiazoles analog co-treated with FGF2 protein] results in increased expression of MAL mRNA (PMID 23212921)
- [Oxadiazoles analog co-treated with FGF2 protein] results in increased expression of MSLNL mRNA (PMID 23212921)
- [Oxadiazoles analog co-treated with FGF2 protein] results in increased expression of MSLN mRNA (PMID 23212921)
- [Oxadiazoles analog co-treated with FGF2 protein] results in increased expression of NQO1 mRNA (PMID 23212921)
- [Oxadiazoles analog co-treated with FGF2 protein] results in increased expression of PTGS1 mRNA (PMID 23212921)
- [Oxadiazoles analog co-treated with FGF2 protein] results in increased expression of SERPINB3B mRNA (PMID 23212921)
- [Oxadiazoles analog co-treated with FGF2 protein] results in increased expression of SLC7A11 mRNA (PMID 23212921)
- [Oxadiazoles analog co-treated with FGF2 protein] results in increased expression of SNHG11 mRNA (PMID 23212921)
- [Oxadiazoles analog co-treated with FGF2 protein] results in increased expression of SPINK12 mRNA (PMID 23212921)
- [Oxadiazoles analog co-treated with FGF2 protein] results in increased expression of STFA2 mRNA (PMID 23212921)
- [Oxadiazoles analog co-treated with FGF2 protein] results in increased expression of UGT1A6B mRNA (PMID 23212921)

Effects on cell and tissue processes:
- AHR mutant form inhibits the reaction [Oxadiazoles analog inhibits the reaction [FGF2 protein results in increased branching involved in mammary gland duct morphogenesis]], in Mammary Glands, Animal, Epithelial Cells (PMID 23212921)
- DSC3 protein affects the reaction [Oxadiazoles analog inhibits the reaction [FGF2 protein results in increased branching involved in mammary gland duct morphogenesis]], in Mammary Glands, Animal, Epithelial Cells (PMID 23212921)
- DSG3 protein affects the reaction [Oxadiazoles analog inhibits the reaction [FGF2 protein results in increased branching involved in mammary gland duct morphogenesis]], in Mammary Glands, Animal, Epithelial Cells (PMID 23212921)
- Egtazic Acid inhibits the reaction [Oxadiazoles analog inhibits the reaction [FGF2 protein results in increased branching involved in mammary gland duct morphogenesis]], in Mammary Glands, Animal, Epithelial Cells (PMID 23212921)
- Oxadiazoles analog inhibits the reaction [FGF2 protein results in increased branching involved in mammary gland duct morphogenesis], in Mammary Glands, Animal, Epithelial Cells (PMID 23212921)
